# Netupitant (USAN/INN)
KEGG drug D05152

## Properties
- Formula: C30H32F6N4O
- Exact mass: 578.2480
- Mol weight: 578.59

## Efficacy
- Anti-emetic, Neurokinin NK1 antagonist

## Targets
- TACR1 (NK1R)

## Pathways of the targets
- Neuroactive ligand-receptor interaction (hsa04080)

## Metabolism
- Enzyme: CYP3A

## Interactions
- CYP inhibition: CYP3A

## Class
- Gastrointestinal agent
- DG01762  Antiemetic
- Metabolizing enzyme substrate
- DG01633  CYP3A/CYP3A4 substrate
- Metabolizing enzyme inhibitor
- DG02852  CYP3A/CYP3A4 inhibitor

## Classification
- Drug groups > Gastrointestinal agent > DG01762  Antiemetic > DG02843  Netupitant
- Drug groups > Metabolizing enzyme substrate > DG01633  CYP3A/CYP3A4 substrate
- Drug groups > Metabolizing enzyme inhibitor > DG02852  CYP3A/CYP3A4 inhibitor
- Target-based classification of drugs > G Protein-coupled receptors > Rhodopsin family > Tachykinin > TACR1 (NK1R)
- Drug metabolizing enzymes and transporters [br08309.html] > Drug metabolizing enzymes

## Comment
- Chemical structure group: DG02843
- Product (DG02843): D11370<JP>

## Cross-references
- CAS: 290297-26-6
- PubChem: 47206876
- ChEBI: 85155
- PDB-CCD: GAW[PDBj]
- LigandBox: D05152
